nlrc3l (ZFIN:ZDB-GENE-121214-346)
GO-CAM causal activity model. Organism: Danio rerio.

Annotated activities:
- nlrc3l acts causally upstream of or within negative regulation of inflammatory response [mutant phenotype: PMID 24316075]
- nlrc3l acts causally upstream of or within microglia development [mutant phenotype: PMID 24316075]